RPL35P2 (Homo sapiens): relations recorded in Comparative Toxicogenomics Database

RPL35P2 is affected by chloropicrin [PMID 26352163].